Regulon: Fur regulon
Species: Novosphingobium aromaticivorans DSM 12444
Database: RegPrecise 3
Biological process: Iron homeostasis
Effector: Iron ion, (Fe2+)
Regulator family: FUR
Regulator locus tag: Saro_0984
Regulog: Fur - Sphingomonadales
Regulator type: Transcription factor
Regulation mode: repressor (activator)
Size: 6 genes in 4 operons
Method: comparative genomics reconstruction; positions are relative to the first gene's start codon

Regulated operons:
- omp1. Sites: ATTGCGAAAAATTCTCAAA at -66 (score 5.1); AGTGCGATTGAGTCGCAAT at -35 (score 5.2). Genes: omp1 (Saro_3280): TonB-dependent siderophore receptor.
- Saro_0968. Site: AATGAGAACGATTCGCATT at -73 (score 5.6). Genes: Saro_0968: Hypothetical protein.
- omp8-Saro_1822. Sites: AATGCGAATGATTCTTAGT at -81 (score 5); CTTGAGAACGACTCGCACT at -52 (score 4.8). Genes: omp8 (Saro_1823): TonB-dependent siderophore receptor; Saro_1822: Hypothetical protein.
- feoA-feoB. Site: ATTGCGAACGACTTGCAAT at -47 (score 5.7). Genes: feoA (Saro_2850): Ferrous iron transport protein A; feoB (Saro_2849): Ferrous iron transport protein B.
